Ortholog: DNA polymerase nu
KEGG ortholog K16618
Symbol: POLN
EC: 2.7.7.7

## Pathways
  Fanconi anemia pathway (map03460)

## Functional classification
  KEGG Orthology (KO) > Brite Hierarchies > Protein families: genetic information processing > DNA repair and recombination proteins
  Enzymes > 2. Transferases > 2.7  Transferring phosphorus-containing groups > 2.7.7  Nucleotidyltransferases > 2.7.7.7  DNA-directed DNA polymerase
  DNA repair and recombination proteins > Eukaryotic type > TLS (translesion DNA synthesis) factors > A-family DNA polymerase
  DNA polymerases [br01612.html] > DNA polymerases in prokaryotes, eukaryotes and viruses

## Genes in model organisms
  Homo sapiens (human): POLN
  Mus musculus (house mouse): Poln
  Rattus norvegicus (rat): Poln
  Danio rerio (zebrafish): poln

## Cross-references
  GO: 0003887

## References
  Moldovan GL et al. DNA polymerase POLN participates in cross-link repair and homologous recombination. Mol Cell Biol 30:1088-96 (2010) doi:10.1128/MCB.01124-09
